# Colforsin daropate hydrochloride (JAN)
KEGG drug D01697
Also called: Nkh 477; Adehl (TN)

Properties:
Formula: C27H43NO8. HCl
Exact mass: 545.2755
Mol weight: 546.09

Efficacy:
Cardiotonic, Adenylate cyclase activator

Pathways of the targets:
Calcium signaling pathway (hsa04020)
cAMP signaling pathway (hsa04024)
Adrenergic signaling in cardiomyocytes (hsa04261)
Vascular smooth muscle contraction (hsa04270)
Apelin signaling pathway (hsa04371)

Metabolism:
Enzyme: CYP3A

Class:
Cardiovascular agent
DG01703  Cardiotonic
DG01499  Adenylate cyclase activator
Metabolizing enzyme substrate
DG01633  CYP3A/CYP3A4 substrate

Classification:
Therapeutic category of drugs in Japan > 2  Agents affecting individual organs > 21  Cardiovascular agents > 211  Cardiotonics > 2119  Others
Drug groups > Cardiovascular agent > DG01703  Cardiotonic
Drug groups > Cardiovascular agent > DG01499  Adenylate cyclase activator > DG02877  Colforsin
Drug groups > Metabolizing enzyme substrate > DG01633  CYP3A/CYP3A4 substrate > DG02877  Colforsin
Target-based classification of drugs > Enzymes > Lyases (EC4) > Phosphorus-oxygen lyases > ADCY
Drug metabolizing enzymes and transporters [br08309.html] > Drug metabolizing enzymes

Comment:
Forskolin water-soluble derivative
Therapeutic category: 2119
Chemical structure group: DG02877

Cross-references:
CAS: 138605-00-2
PubChem: 7848760
ChEBI: 31429
LigandBox: D01697
J-GLOBAL: J797.365I
